Reaction: ATP:rhodopsin phosphotransferase
KEGG reaction R02903

Equation:
ATP + Rhodopsin <=> ADP + Phosphorhodopsin

Compounds:
ATP (C00002, C10H16N5O13P3)
ADP (C00008, C10H15N5O10P2)
Rhodopsin (C00778, C20H28R)
Phosphorhodopsin (C02456)

Substrate-product pairs:
ATP / ADP (RC00002)

Enzymes:
rhodopsin kinase (EC 2.7.11.14)

Cross-references:
RHEA: 23359
